Ortholog: Alphabaculovirus putative polynucleotide kinase / polynucleotide phosphatase / RNA ligase
KEGG ortholog K26449
Symbol: PNK/PNL
EC: 2.7.1.78, 3.1.3.32, 6.5.1.3

## Functional classification
- KEGG Orthology (KO) > Brite Hierarchies > Viral protein families > Viral proteins
- Enzymes > 2. Transferases > 2.7  Transferring phosphorus-containing groups > 2.7.1  Phosphotransferases with an alcohol group as acceptor > 2.7.1.78  polynucleotide 5'-hydroxyl-kinase
- Enzymes > 3. Hydrolases > 3.1  Acting on ester bonds > 3.1.3  Phosphoric-monoester hydrolases > 3.1.3.32  polynucleotide 3'-phosphatase
- Enzymes > 6. Ligases > 6.5  Forming phosphoric-ester bonds > 6.5.1  Ligases that form phosphoric-ester bonds (only sub-subclass identified to date) > 6.5.1.3  RNA ligase (ATP)
- Viral proteins > dsDNA viruses > Autographa californica nuclear polyhedrosis virus

## Cross-references
- GO: 0046404 0046403 0003972

## References
- Ayres MD et al. The complete DNA sequence of Autographa californica nuclear polyhedrosis virus. Virology 202:586-605 (1994) PMID:8030224
- Martins A and Shuman S. Characterization of a baculovirus enzyme with RNA ligase, polynucleotide 5'-kinase, and polynucleotide 3'-phosphatase activities. J Biol Chem 279:18220-31 (2004) doi:10.1074/jbc.M313386200
